Isopentenyl diphosphate biosynthesis via DXP pathway in Prochlorococcus marinus (strain MIT 9312)

Class: Isoprenoid biosynthesis

Sub-pathway: isopentenyl diphosphate from 1-deoxy-D-xylulose 5-phosphate
Step 1 of 6: 1-deoxy-D-xylulose 5-phosphate reductoisomerase, gene dxr (PMT9312_1238), UniProt Q319Z8, EC 1.1.1.267
  1-deoxy-D-xylulose 5-phosphate + NADPH + H(+) => 2-C-methyl-D-erythritol 4-phosphate + NADP(+) [RHEA:13717]
  Cofactors: Mg(2+), Mn(2+)
  Evidence for the pathway: by sequence model
Step 2 of 6: 2-C-methyl-D-erythritol 4-phosphate cytidylyltransferase, gene ispD (PMT9312_0454), UniProt Q31C80, EC 2.7.7.60
  2-C-methyl-D-erythritol 4-phosphate + CTP + H(+) = 4-CDP-2-C-methyl-D-erythritol + diphosphate [RHEA:13429]
  Function: Catalyzes the formation of 4-diphosphocytidyl-2-C-methyl-D-erythritol from CTP and 2-C-methyl-D-erythritol 4-phosphate (MEP).
  Evidence for the pathway: by sequence model
Step 3 of 6: 4-diphosphocytidyl-2-C-methyl-D-erythritol kinase, gene ispE (PMT9312_0867), UniProt Q31B18, EC 2.7.1.148
  4-CDP-2-C-methyl-D-erythritol + ATP = 4-CDP-2-C-methyl-D-erythritol 2-phosphate + ADP + H(+) [RHEA:18437]
  Evidence for the pathway: by sequence model
Step 4 of 6: 2-C-methyl-D-erythritol 2,4-cyclodiphosphate synthase, gene ispF (PMT9312_1374), UniProt Q319L1, EC 4.6.1.12
  4-CDP-2-C-methyl-D-erythritol 2-phosphate = 2-C-methyl-D-erythritol 2,4-cyclic diphosphate + CMP [RHEA:23864]
  Cofactors: a divalent metal cation
  Evidence for the pathway: by sequence model
Step 6 of 6: 4-hydroxy-3-methylbut-2-enyl diphosphate reductase, gene ispH (PMT9312_0266), UniProt Q31CR8, EC 1.17.7.4
  isopentenyl diphosphate + 2 oxidized [2Fe-2S]-[ferredoxin] + H2O = (2E)-4-hydroxy-3-methylbut-2-enyl diphosphate + 2 reduced [2Fe-2S]-[ferredoxin] + 2 H(+) [RHEA:24488]
  dimethylallyl diphosphate + 2 oxidized [2Fe-2S]-[ferredoxin] + H2O = (2E)-4-hydroxy-3-methylbut-2-enyl diphosphate + 2 reduced [2Fe-2S]-[ferredoxin] + 2 H(+) [RHEA:24825]
  Cofactors: [4Fe-4S] cluster
  Evidence for the pathway: by sequence model
